SynGO synapse annotation of Clta
Organism: Mus musculus
Type: Gene Ontology causal activity model
Rationale: Fig.1: "The Endocytic Zone is Stably Positioned Near the PSD" 13/3/2018 Pim - CLTA; clathrin light chain A is used as a marker for Endocytic Zones (EZ's). These are shown to be close to and physically attached to the PSD via the homer and dynamin-3 proteins.. Experimental description: - "Hippocampal neuron cultures were prepared from E18 rat embryos ..." - Overexpressed Clathrin A; CLTA is of rat species: "A mouse placental clone with homology to clathrin LCa complementary DNA was identified in the expressed-sequence-tag database and obtained from American Type Cell Culture, sequenced and found to encode full-length clathrin LCa."
Gene products: Clta

Annotated activities:
1. activity of Clta [cell-based assay, confocal microscopy, over expression analysis: PMID 17880892]
   occurs in: postsynaptic endocytic zone (part of glutamatergic synapse (part of hippocampal formation)) [PMID 17880892]